# HexR regulon

Organism: Edwardsiella tarda EIB202
Source: RegPrecise 3
Regulator type: Transcription factor
Regulation mode: repressor
Size: 6 genes in 3 operons
Method: comparative genomics reconstruction; positions are relative to the first gene's start codon

Regulated operons:
Operon zwf-pgl-edd-eda
  Site: CTGTAAAAAAATTACAA at -40 (score 5.4)
  zwf (ETAE_1449): Glucose-6-phosphate 1-dehydrogenase (EC 1.1.1.49)
  pgl (ETAE_1450): 6-phosphogluconolactonase
  edd (ETAE_1451): Phosphogluconate dehydratase (EC 4.2.1.12)
  eda (ETAE_1452): 2-dehydro-3-deoxyphosphogluconate aldolase (EC 4.1.2.14)
Operon hexR
  Site: TTGTAATTTTTTTACAG at -329 (score 5.4)
  hexR (ETAE_1448): Central carbohydrate metabolism transcription regulator HexR, RpiR family
Operon ppc
  Site: GCGTAATTAAATTTCAG at -151 (score 4.8)
  ppc (ETAE_3484): Phosphoenolpyruvate carboxylase (EC 4.1.1.31)

Biological process: Central carbohydrate metabolism
Effector: 2-keto-3-deoxy-6-phosphogluconate
Regulator family: RpiR
Regulator locus tag: ETAE_1448
Regulog: HexR - Enterobacteriales
